Curated chemical-gene interactions, Comparative Toxicogenomics Database
Organism: Homo sapiens

Interactions in context:
- ANKRD62 protein binds to the compound (PMID 30528433)
- CCDC122 protein binds to the compound (PMID 30528433)
- CDY2A protein binds to the compound (PMID 30528433)
- CELF1 protein binds to the compound (PMID 30528433)
- CHLSN protein binds to the compound (PMID 30528433)
- CIRBP protein binds to the compound (PMID 30528433)
- CSDE1 protein binds to the compound (PMID 30528433)
- CSTF2T protein binds to the compound (PMID 30528433)
- DDX21 protein binds to the compound (PMID 30528433)
- DDX5 protein binds to the compound (PMID 30528433)
- DDX54 protein binds to the compound (PMID 30528433)
- DHX9 protein binds to the compound (PMID 30528433)
- ELAVL1 protein binds to the compound (PMID 30528433)
- ELAVL4 protein binds to the compound (PMID 30528433)
- FAU protein binds to the compound (PMID 30528433)
- FBXL19 protein binds to the compound (PMID 30528433)
- FUBP3 protein binds to the compound (PMID 30528433)
- GAS2 protein binds to the compound (PMID 30528433)
- HNRNPA0 protein binds to the compound (PMID 30528433)
- HNRNPA1 protein binds to the compound (PMID 30528433)
- HNRNPA1L2 protein binds to the compound (PMID 30528433)
- HNRNPA2B1 protein binds to the compound (PMID 30528433)
- HNRNPA3 protein binds to the compound (PMID 30528433)
- HNRNPAB protein binds to the compound (PMID 30528433)
- HNRNPC protein binds to the compound (PMID 30528433)
- HNRNPCL1 protein binds to the compound (PMID 30528433)
- HNRNPD protein binds to the compound (PMID 30528433)
- HNRNPDL protein binds to the compound (PMID 30528433)
- HNRNPH1 protein binds to the compound (PMID 30528433)
- HNRNPK protein binds to the compound (PMID 30528433)
- HNRNPL protein binds to the compound (PMID 30528433)
- HNRNPM protein binds to the compound (PMID 30528433)
- HNRNPR protein binds to the compound (PMID 30528433)
- HNRNPU protein binds to the compound (PMID 30528433)
- KBTBD3 protein binds to the compound (PMID 30528433)
- KHSRP protein binds to the compound (PMID 30528433)
- LARP7 protein binds to the compound (PMID 30528433)
- LRPPRC protein binds to the compound (PMID 30528433)
- LTV1 protein binds to the compound (PMID 30528433)
- MATR3 protein binds to the compound (PMID 30528433)
- MRPL57 protein binds to the compound (PMID 30528433)
- MRPS7 protein binds to the compound (PMID 30528433)
- MYEF2 protein binds to the compound (PMID 30528433)
- NCAPG2 protein binds to the compound (PMID 30528433)
- NCL protein binds to the compound (PMID 30528433)
- NONO protein binds to the compound (PMID 30528433)
- PTBP1 protein binds to the compound (PMID 30528433)
- PTBP3 protein binds to the compound (PMID 30528433)
- RALY protein binds to the compound (PMID 30528433)
- RALYL protein binds to the compound (PMID 30528433)
- RBM14 protein binds to the compound (PMID 30528433)
- RBM15 protein binds to the compound (PMID 30528433)
- RBM15B protein binds to the compound (PMID 30528433)
- RBM22 protein binds to the compound (PMID 30528433)
- RBM24 protein binds to the compound (PMID 30528433)
- RBM3 protein binds to the compound (PMID 30528433)
- RBM47 protein binds to the compound (PMID 30528433)
- RBM4B protein binds to the compound (PMID 30528433)
- RBM7 protein binds to the compound (PMID 30528433)
- RBMS3 protein binds to the compound (PMID 30528433)
- RBMX protein binds to the compound (PMID 30528433)
- RPL14 protein binds to the compound (PMID 30528433)
- RPL24 protein binds to the compound (PMID 30528433)
- RPL26L1 protein binds to the compound (PMID 30528433)
- RPL31 protein binds to the compound (PMID 30528433)
- RPL34 protein binds to the compound (PMID 30528433)
- RPL5 protein binds to the compound (PMID 30528433)
- RPS10P5 protein binds to the compound (PMID 30528433)
- RPS20 protein binds to the compound (PMID 30528433)
- SCMH1 protein binds to the compound (PMID 30528433)
- SF3B4 protein binds to the compound (PMID 30528433)
- SFPQ protein binds to the compound (PMID 30528433)
- SLIRP protein binds to the compound (PMID 30528433)
- SND1 protein binds to the compound (PMID 30528433)
- SPEN protein binds to the compound (PMID 30528433)
- SRSF1 protein binds to the compound (PMID 30528433)
- SRSF10 protein binds to the compound (PMID 30528433)
- SRSF2 protein binds to the compound (PMID 30528433)
- SRSF3 protein binds to the compound (PMID 30528433)
- SRSF5 protein binds to the compound (PMID 30528433)
- SRSF6 protein binds to the compound (PMID 30528433)
- SRSF7 protein binds to the compound (PMID 30528433)
- SRSF9 protein binds to the compound (PMID 30528433)
- SYNCRIP protein binds to the compound (PMID 30528433)
- TACO1 protein binds to the compound (PMID 30528433)
- TARDBP protein binds to the compound (PMID 30528433)
- TIA1 protein binds to the compound (PMID 30528433)
- TIAL1 protein binds to the compound (PMID 30528433)
- U2AF2 protein binds to the compound (PMID 30528433)
- YBX1 protein binds to the compound (PMID 30528433)
- YBX2 protein binds to the compound (PMID 30528433)

Compound: cyclic 3',5'-uridine monophosphate (MeSH C045338)
